18-hydroxy-chi,chi-carotene (cpd22957) in ModelSEED biochemistry

formula C40H48O, charge 0, mass 544.0; SMILES CC(/C=C/C=C(C)/C=C/c1ccc(C)c(C)c1C)=C\C=C\C=C(C)\C=C\C=C(C)\C=C\c1ccc(CO)c(C)c1C; InChIKey SJKJBVOTEODSQI-PRJKQOPHSA-N

Synonyms: 18-hydroxyrenierapurpurin

MetaCyc CPD-11459

Formed in:
- H2O + chi,chi-carotene <=> 2 H+ + 18-hydroxy-chi,chi-carotene (rxn21004)
- O2 + chi,chi-carotene + Donor-H2 <=> H2O + Acceptor + 18-hydroxy-chi,chi-carotene (rxn44984, EC 1.14.99.M6)
Consumed in:
- H2O + 18-hydroxy-chi,chi-carotene => 5 H+ + chi,chi-caroten-18-oate (rxn21005)
- H2O + 2 Acceptor + 18-hydroxy-chi,chi-carotene <=> H+ + chi,chi-caroten-18-oate + 2 Donor-H2 (rxn42712)